Pathway figure: Transcriptomics of In Vitro Immune-Stimulated Hemocytes from the Manila Clam Ruditapes philippinarum Using High-Throughput Sequencing
Paper: Transcriptomics of In Vitro Immune-Stimulated Hemocytes from the Manila Clam Ruditapes philippinarum Using High-Throughput Sequencing. Rebeca Moreira, et al. PLoS One. 2012;7(4):e35009. PMC3334963, F8
Possible Homo sapiens genes, matched automatically to the figure's text: TRADD, TRAF2, IRAK4, GHITM, PTEN, CIT, APIP, CASP9, APP, FAIM2, FAS

Caption: Red boxes indicate proteins identified in our 454 results and grey boxes the absent ones. Connectors finishing in a circle indicate inhibition. Green connectors highlight the survival pathways and grey ones indicate apoptosis. AIF: Apoptosis-inducing factor 1 mitochondrial; AKT/PKB: RAC-alpha serine/threonine-protein kinase = Protein kinase B; APAF-1: Apoptotic protease-activating factor 1; APIP: APAF1-interacting protein; APP: Amyloid beta A4 protein; Bax: Apoptosis regulator BAX; Bcl-2: Apoptosis regulator Bcl-2; Bcl-W: Bcl-2-like protein 2; Bcl-XL: Bcl-2-like protein 1; BI-1: Bax inhibitor 1; Casp: Caspase; Cit C: Cytochrome C; FAIM: Fas apoptotic inhibitory molecule 2; Fas: Apoptosis-mediating surface antigen FAS (CD95); Fas decoy: Decoy receptor for Fas ligand; Fas-L: Fas antigen ligand; GHITM: Growth hormone-inducible transmembrane protein = Transmembrane BAX inhibitor motif-containing protein 5; HSP: Heat shock protein; IAP: Inhibitor of apoptosis; IkB: Inhibitor of NF-kB; IL-1: Interleukin 1; IL-1 R: Interleukin 1 receptor; IRAK4: Interleukin-1 receptor-associated kinase 4; MyD88: Myeloid differentiation primary response protein MyD87; NF-kB: Nuclear factor kappa B; p53: Tumor suppressor p53; PI3K: Phosphatidylinositol 3- kinase; PIDD: p53-induced protein with a death domain; PKC: Protein kinase C; PTEN: Phosphatidylinositol-3,4,5-trisphosphate 3-phosphatase and dual-specificity protein phosphatase PTEN; RAIDD: Caspase and RIP adapter with death domain; TNF R1: Tumor necrosis factor receptor 1; TNF-a: Tumor necrosis factor alpha; TRADD: TNF receptor type 1-associated DEATH domain protein; TRAF2: TNF receptor-associated factor 2; TRAIL: TNF-related apoptosis-inducing ligand; TRAIL decoy: Decoy TRAIL receptor without death domain; TRAIL-R: TRAIL receptor.
